Curated chemical-gene interactions, Comparative Toxicogenomics Database (part 2 of 2)
Organism: Homo sapiens

- Egtazic Acid inhibits the reaction [the compound results in increased activity of NFE2L2 protein] (PMID 21443188)
- ferric chloride promotes the reaction [the compound results in increased expression of NFE2L2 protein] (PMID 28645578)
- Metformin inhibits the reaction [the compound results in increased stability of and affects the localization of NFE2L2 protein] (PMID 23707609)
- NFE2L2 affects the reaction [the compound results in increased expression of NQO1 mRNA] (PMID 21464371)
- NFE2L2 mutant form inhibits the reaction [the compound results in increased expression of NQO1 mRNA] (PMID 24704207)
- NFE2L2 mutant form inhibits the reaction [[lipopolysaccharide, E coli O55-B5 co-treated with the compound] results in increased expression of NQO1 mRNA] (PMID 25680285)
- NFE2L2 protein mutant form results in increased susceptibility to the compound (PMID 23589329)
- the compound inhibits the reaction [TNF protein affects the localization of NFKBIA protein] (PMID 35724838)
- the compound promotes the reaction [Tetradecanoylphorbol Acetate results in increased expression of NQO1 mRNA] (PMID 24632381)
- Acetylcysteine inhibits the reaction [the compound results in increased expression of NQO1 mRNA] (PMID 24646717)
- ferric chloride promotes the reaction [the compound results in increased expression of NQO1 protein] (PMID 28645578)
- [lipopolysaccharide, E coli O55-B5 co-treated with the compound] results in increased expression of NQO1 mRNA (PMID 25680285)
- [sodium arsenite co-treated with the compound] results in increased expression of NQO1 mRNA (PMID 26878773)
- [sodium arsenite co-treated with the compound] results in increased expression of NQO1 protein (PMID 26878773)
- the compound binds to and results in increased activity of NR1I2 protein (PMID 33049310)
- the compound binds to and results in decreased activity of NR1I3 protein alternative form (PMID 20869355)
- the compound inhibits the reaction [Atorvastatin results in increased cleavage of PARP1 protein] (PMID 31423616)
- the compound binds to and results in increased activity of PPARG protein (PMID 33049310)
- the compound inhibits the reaction [arsenite results in increased phosphorylation of RELA protein] (PMID 36343453)
- the compound inhibits the reaction [TNF protein affects the localization of RELA protein] (PMID 35724838)
- the compound inhibits the reaction [Matrines results in decreased expression of SLC7A11 mRNA] (PMID 37716422)
- the compound inhibits the reaction [Matrines results in decreased expression of SLC7A11 protein] (PMID 37716422)
- the compound inhibits the reaction [Atorvastatin affects the expression of SOD2 protein] (PMID 31423616)
- the compound inhibits the reaction [arsenite results in increased expression of and results in increased secretion of TGFA protein] (PMID 36343453)
- the compound binds to and results in increased activity of THRB protein (PMID 33049310)
- the compound inhibits the reaction [TNF protein results in increased expression of TNFAIP3 protein] (PMID 35724838)
- the compound inhibits the reaction [hydroquinone results in increased expression of TP53 protein] (PMID 35123993)

Effects on cell and tissue processes:
- the compound inhibits the reaction [cyanoginosin LR results in decreased angiogenesis], in Human Umbilical Vein Endothelial Cells (PMID 36206955)
- the compound inhibits the reaction [sodium arsenite results in increased apoptotic process], in Epithelial Cells, Cell Line (PMID 26878773)
- the compound inhibits the reaction [cyanoginosin LR results in decreased cell chemotaxis], in Human Umbilical Vein Endothelial Cells (PMID 36206955)
- the compound affects the reaction [sodium arsenite results in decreased cell population proliferation], in Cell Line (PMID 24970285)
- the compound results in decreased cellular metabolic process, in Neurons, Cell Line, Tumor (PMID 31311324)
- the compound results in decreased cellular metabolic process, in Retinal Pigment Epithelium, Cells, Cultured (PMID 32334435)
- 3-(4-(morpholin-4-yl)-7H-pyrrolo(2,3-d)pyrimidin-5-yl)benzonitrile inhibits the reaction [the compound results in decreased cellular metabolic process], in Neurons, Cell Line, Tumor (PMID 31311324)
- Resveratrol inhibits the reaction [the compound results in decreased cellular metabolic process], in Retinal Pigment Epithelium, Cells, Cultured (PMID 32334435)
- Simvastatin inhibits the reaction [the compound results in decreased cellular metabolic process], in Neurons, Cell Line, Tumor (PMID 31311324)
- 2,2',4,4'-tetrabromodiphenyl ether promotes the reaction [the compound results in increased glutathione biosynthetic process], in Fetus, Trophoblasts, Cell Line (PMID 25305463)
- the compound affects the reaction [sodium arsenite results in decreased glutathione biosynthetic process], in Cell Line (PMID 24970285)
- the compound results in increased glutathione biosynthetic process, in Fetus, Trophoblasts, Cell Line (PMID 25305463)
- the compound results in increased glutathione biosynthetic process, in HT29 Cells (PMID 27178040)
- the compound inhibits the reaction [CP-673,451 results in increased glutathione metabolic process], in A549 Cells (PMID 29857117)
- the compound inhibits the reaction [[CP-673,451 results in increased glutathione metabolic process] which results in decreased abundance of Glutathione], in A549 Cells (PMID 29857117)
- the compound inhibits the reaction [sodium arsenite affects glutathione metabolic process], in Bronchi, Epithelial Cells, Cell Line, Transformed (PMID 27774770)
- the compound inhibits the reaction [[sodium arsenite affects glutathione metabolic process] which results in decreased abundance of Glutathione], in Bronchi, Epithelial Cells, Cell Line, Transformed (PMID 27774770)
- the compound results in increased glutathione metabolic process, in Hep G2 Cells (PMID 30244016)
- [the compound results in increased glutathione metabolic process] which results in increased abundance of Glutathione, in Hep G2 Cells (PMID 30244016)
- [the compound results in increased glutathione metabolic process] which results in increased abundance of Glutathione Disulfide, in Hep G2 Cells (PMID 30244016)
- the compound inhibits the reaction [sodium arsenite results in increased lipid catabolic process], in Cell Line (PMID 24970285)
- the compound inhibits the reaction [sodium arsenite results in increased lipid catabolic process], in Epithelial Cells, Cell Line (PMID 26878773)
- the compound inhibits the reaction [sodium arsenite results in increased lipid oxidation], in Bronchi, Epithelial Cells, Cell Line, Transformed (PMID 27774770)
- the compound inhibits the reaction [[sodium arsenite results in increased lipid oxidation] which results in increased abundance of Malondialdehyde], in Bronchi, Epithelial Cells, Cell Line, Transformed (PMID 27774770)
- the compound inhibits the reaction [cobaltous chloride results in increased negative regulation of cell population proliferation], in Keratinocytes, Cell Line (PMID 29966676)
- KEAP1 protein promotes the reaction [the compound inhibits the reaction [cobaltous chloride results in increased negative regulation of cell population proliferation]], in Keratinocytes, Cell Line (PMID 29966676)
- NFE2L2 protein promotes the reaction [the compound inhibits the reaction [cobaltous chloride results in increased negative regulation of cell population proliferation]], in Keratinocytes, Cell Line (PMID 29966676)
- the compound inhibits the reaction [Atorvastatin results in increased negative regulation of mitochondrial membrane potential], in Hep G2 Cells (PMID 31423616)
- the compound inhibits the reaction [sodium arsenite results in increased negative regulation of mitotic cell cycle], in Epithelial Cells, Cell Line (PMID 26878773)
- the compound inhibits the reaction [o,p'-DDT results in increased negative regulation of protein localization to nucleus], in Liver, Hepatocytes, Cell Line (PMID 35122929)
- the compound inhibits the reaction [[o,p'-DDT results in increased negative regulation of protein localization to nucleus] which affects the localization of NFE2L2 protein], in Liver, Hepatocytes, Cell Line (PMID 35122929)
- [[trigonelline affects response to xenobiotic stimulus] affects the susceptibility to [the compound co-treated with leptomycin B]] which results in increased negative regulation of protein localization to nucleus, in Lung, Cell Line, Tumor (PMID 33148531)
- [[[trigonelline affects response to xenobiotic stimulus] affects the susceptibility to [the compound co-treated with leptomycin B]] which results in increased negative regulation of protein localization to nucleus] which affects the localization of NFE2L2 protein modified form, in Lung, Cell Line, Tumor (PMID 33148531)
- the compound inhibits the reaction [IFNG protein results in increased peptide antigen assembly with MHC class II protein complex], in THP-1 Cells (PMID 30021835)
- the compound inhibits the reaction [Atorvastatin results in increased positive regulation of apoptotic process], in Hep G2 Cells (PMID 31423616)
- the compound inhibits the reaction [CP-673,451 results in increased positive regulation of apoptotic process], in A549 Cells (PMID 29857117)
- the compound inhibits the reaction [pterostilbene results in increased positive regulation of apoptotic process], in HeLa Cells (PMID 25341683)
- the compound results in increased positive regulation of apoptotic process, in Hep G2 Cells (PMID 35724838)
- IL1B protein inhibits the reaction [the compound results in increased positive regulation of apoptotic process], in Hep G2 Cells (PMID 35724838)
- solanesol promotes the reaction [the compound inhibits the reaction [Ethanol results in increased positive regulation of apoptotic process]], in Hepatocytes, Cell Line (PMID 25645596)
- TNF protein inhibits the reaction [the compound results in increased positive regulation of apoptotic process], in Hep G2 Cells (PMID 35724838)
- NFE2L2 protein promotes the reaction [the compound inhibits the reaction [sodium arsenite results in increased positive regulation of autophagosome assembly]], in Bronchi, Epithelial Cells, Cell Line (PMID 23589329)
- NFE2L2 protein promotes the reaction [the compound inhibits the reaction [sodium arsenite results in decreased positive regulation of autophagosome maturation]], in Bronchi, Epithelial Cells, Cell Line (PMID 23589329)
- the compound affects positive regulation of cAMP-dependent protein kinase activity, in Jurkat Cells (PMID 23829535)
- the compound inhibits the reaction [Hydrogen Peroxide results in increased positive regulation of cell death], in Hep G2 Cells (PMID 26879219)
- the compound results in increased positive regulation of necrotic cell death, in Hep G2 Cells (PMID 35724838)
- IL1B protein inhibits the reaction [the compound results in increased positive regulation of necrotic cell death], in Hep G2 Cells (PMID 35724838)
- TNF protein inhibits the reaction [the compound results in increased positive regulation of necrotic cell death], in Hep G2 Cells (PMID 35724838)
- the compound affects positive regulation of phosphatidylinositol 3-kinase signaling, in Jurkat Cells (PMID 23829535)
- the compound results in increased positive regulation of protein localization to nucleus, in MCF-7 Cells (PMID 29788535)
- the compound results in increased positive regulation of protein localization to nucleus, in Neural Stem Cells, Cell Line, Tumor (PMID 30965670)
- the compound results in increased positive regulation of protein localization to nucleus, in Lung, Cell Line, Tumor (PMID 33148531)
- the compound results in increased positive regulation of protein localization to nucleus, in Hep G2 Cells (PMID 35724838)
- [the compound results in increased positive regulation of protein localization to nucleus] which affects the localization of AHR protein, in MCF-7 Cells (PMID 29788535)
- [the compound results in increased positive regulation of protein localization to nucleus] which affects the localization of NFE2L2 protein, in MCF-7 Cells (PMID 29788535)
- [the compound results in increased positive regulation of protein localization to nucleus] which affects the localization of NFE2L2 protein, in Neural Stem Cells, Cell Line, Tumor (PMID 30965670)
- [the compound results in increased positive regulation of protein localization to nucleus] which affects the localization of NFE2L2 protein, in Hep G2 Cells (PMID 35724838)
- [the compound results in increased positive regulation of protein localization to nucleus] which affects the localization of NFE2L2 protein modified form, in Lung, Cell Line, Tumor (PMID 33148531)
- the compound inhibits the reaction [CP-673,451 results in increased positive regulation of reactive oxygen species biosynthetic process], in A549 Cells (PMID 29857117)
- the compound inhibits the reaction [o,p'-DDT results in increased positive regulation of reactive oxygen species biosynthetic process], in Liver, Hepatocytes, Cell Line (PMID 35122929)
- the compound inhibits the reaction [sodium arsenite results in increased positive regulation of reactive oxygen species biosynthetic process], in Bronchi, Epithelial Cells, Cell Line, Transformed (PMID 27774770)
- the compound inhibits the reaction [Atorvastatin results in increased positive regulation of release of cytochrome c from mitochondria], in Hep G2 Cells (PMID 31423616)
- the compound inhibits the reaction [sodium arsenite results in decreased positive regulation of superoxide dismutase activity], in Bronchi, Epithelial Cells, Cell Line, Transformed (PMID 27774770)
- the compound results in increased positive regulation of transcription from RNA polymerase II promoter in response to oxidative stress, in HCT116 Cells (PMID 27473261)
- the compound results in increased positive regulation of transcription from RNA polymerase II promoter in response to oxidative stress, in Hep G2 Cells (PMID 33838154)
- the compound inhibits the reaction [sodium arsenite results in increased reactive oxygen species biosynthetic process], in Cell Line (PMID 24970285)
- the compound inhibits the reaction [sodium arsenite results in increased reactive oxygen species biosynthetic process], in Epithelial Cells, Cell Line (PMID 26878773)
- the compound affects reactive oxygen species metabolic process, in Cornea, Epithelial Cells, Cell Line (PMID 36786954)
- [the compound affects reactive oxygen species metabolic process] which results in decreased abundance of Reactive Oxygen Species, in Cornea, Epithelial Cells, Cell Line (PMID 36786954)
- the compound inhibits the reaction [[arsenite results in increased reactive oxygen species metabolic process] which results in increased abundance of Reactive Oxygen Species], in Urothelium, Cell Line, Transformed, Intracellular Space (PMID 36343453)
- the compound inhibits the reaction [[Atorvastatin affects reactive oxygen species metabolic process] which results in increased abundance of Reactive Oxygen Species], in Hep G2 Cells (PMID 31423616)
- [Particulate Matter co-treated with the compound] affects reactive oxygen species metabolic process, in Cornea, Epithelial Cells, Cell Line, Mitochondria (PMID 36786954)
- [[Particulate Matter co-treated with the compound] affects reactive oxygen species metabolic process] which results in increased abundance of Superoxides, in Cornea, Epithelial Cells, Cell Line, Mitochondria (PMID 36786954)
- Particulate Matter inhibits the reaction [[the compound affects reactive oxygen species metabolic process] which results in decreased abundance of Reactive Oxygen Species], in Cornea, Epithelial Cells, Cell Line (PMID 36786954)
- the compound inhibits the reaction [sodium arsenite affects regulation of mitochondrial membrane potential], in Epithelial Cells, Cell Line (PMID 26878773)
- the compound inhibits the reaction [sodium arsenite results in increased release of cytochrome c from mitochondria], in Epithelial Cells, Cell Line (PMID 26878773)
- [trigonelline affects response to xenobiotic stimulus] affects the susceptibility to [the compound co-treated with leptomycin B], in Lung, Cell Line, Tumor (PMID 33148531)
- the compound inhibits the reaction [sodium arsenite results in decreased superoxide dismutase activity], in Epithelial Cells, Cell Line (PMID 26878773)
- the compound inhibits the reaction [cyanoginosin LR results in decreased tube formation], in Human Umbilical Vein Endothelial Cells (PMID 36206955)
- the compound inhibits the reaction [cyanoginosin LR results in decreased wound healing, spreading of cells], in Human Umbilical Vein Endothelial Cells (PMID 36206955)

Compound: 2-tert-butylhydroquinone (MeSH C018855)
